Oxidative phosphorylation in Rubrivivax gelatinosus (Rhodocyclus gelatinosus) (Rhodopseudomonas gelatinosa)

Class: Energy metabolism

Member: Cbb3-type cytochrome c oxidase subunit CcoP, gene ccoP, UniProt Q5GCA5
  Cofactors: heme c
  Location: Cell inner membrane; Multi-pass membrane protein
  Function: C-type cytochrome. Part of the cbb3-type cytochrome c oxidase complex. CcoP subunit is required for transferring electrons from donor cytochrome c via its heme groups to CcoO subunit. From there, electrons are shuttled to the catalytic binuclear center of CcoN subunit where oxygen reduction takes place. The complex also functions as a proton pump (By similarity).
  Evidence for the pathway: by similarity
